Reaction: a 2'-deoxycytidine in DNA + S-adenosyl-L-methionine = a 5-methyl-2'-deoxycytidine in DNA + S-adenosyl-L-homocysteine
Not balanced or not checked.

The same reaction in each source database:
- Rhea: a 2'-deoxycytidine in DNA + S-adenosyl-L-methionine = a 5-methyl-2'-deoxycytidine in DNA + S-adenosyl-L-homocysteine + H(+)

Names: DNA (cytosine-5-)-methyltransferase
EC numbers: 2.1.1.37 (DNA (cytosine-5-)-methyltransferase)
Source identifiers: Rhea 13681
MetaNetX MNXR165616
